# SNARE complex (Stx4, Vamp2, Snap23)
Organism: Mus musculus
Source: CORUM 5.0

Subunits:
1. Snap23
2. Stx4
3. Vamp2